Enzyme: atrolysin E
EC 3.4.24.44
Class: Hydrolases > Acting on peptide bonds (peptidases) > Metalloendopeptidases
Also called: Crotalus atrox metalloendopeptidase e; hemorrhagic toxin e

[Reaction]
  Cleavage of Asn3!Gln, Ser9!His and Ala14!Leu bonds in insulin B chain and Tyr14!Gln and Thr8!Ser in A chain. Cleaves type IV collagen at Ala73!Gln in alpha1(IV) and at Gly7!Leu in alpha2(IV)

[Comment]
  A 25.7 kDa hemorrhagic endopeptidase from the venom of the western diamondback rattlesnake (Crotalus atrox) that digests basement membrane components, including the triple helix of type IV collagen. Such action is believed to contribute to the hemorrhagic property by weakening capillary walls. In peptidase family M12 (astacin family)

[History]
  EC 3.4.24.44 created 1992

[References]
  Bjarnason JB and Tu AT. Hemorrhagic toxins from Western diamondback rattlesnake (Crotalus atrox) venom: isolation and characterization of five toxins and the role of zinc in hemorrhagic toxin e. Biochemistry 17:3395-404 (1978) PMID:210790
  Bjarnason JB and Fox JW. Proteolytic specificity and cobalt exchange of hemorrhagic toxin e, a zinc protease isolated from the venom of the western diamondback rattlesnake (Crotalus atrox). Biochemistry 22:3770-8 (1983) PMID:6351911
  Baramova EN et al. Identification of the cleavage sites by a hemorrhagic metalloproteinase in type IV collagen. Matrix 10:91-7 (1990) PMID:2374521
